Cysteine Metabolism in Escherichia coli DH1
Subsystem of iECDH1ME8569_1439, a genome-scale metabolic model of Escherichia coli DH1. It holds 15 reactions and 26 genes.
The model file names no subsystems; reactions are grouped by the subsystem or pathway that their identifiers have in BiGG, VMH, KEGG or MetaCyc, so a group may be only a fragment of its pathway.

1. Alanyl aminopeptidase (cys-gly), EC 3.4.11.2, 3.4.13.18, 3.4.11.23, 3.4.11.1, 3.4.13.-
   Cys Gly + H2O -> L-Cysteine + Glycine  (cytosol)
   Genes: pepD or pepN or pepA or pepB

2. Cysteine Desulfhydrase, EC 4.4.1.28, 4.4.1.8, 4.4.1.1
   L-Cysteine + H2O -> Hydrogen sulfide + Ammonium + Pyruvate  (cytosol)
   Genes: tnaA or metC

3. Cysteine synthase, EC 2.5.1.47, 2.5.1.65
   O-Acetyl-L-serine + Hydrogen sulfide -> Acetate + L-Cysteine + H+  (cytosol)
   Genes: cysK or cysM

4. D-cysteine desulfhydrase, EC 4.4.1.15
   D-Cysteine + H2O -> Hydrogen sulfide + Ammonium + Pyruvate  (cytosol)
   Genes: yedO

5. L-cysteine sulfinic acid desulfurase, EC 4.1.1.12, 4.4.1.1
   3-Sulfino-L-alanine + 2 H+ -> L-Alanine + Sulfur dioxide  (cytosol)
   Genes: csdA

6. 3-mercaptopyruvate sulfurtransferase, EC 2.8.1.2
   Hydrogen cyanide + Mercaptopyruvate -> H+ + Pyruvate + Thiocyanate  (cytosol)
   Genes: sseA

7. Sulfate adenyltransferase, EC 2.7.7.4
   ATP + GTP + H2O + Sulfate -> Adenosine 5'-phosphosulfate + GDP + Phosphate + Diphosphate  (cytosol)
   Genes: cysN and cysD

8. Adenylyl-sulfate kinase, EC 2.7.1.25
   Adenosine 5'-phosphosulfate + ATP -> ADP + H+ + 3'-Phosphoadenylyl sulfate  (cytosol)
   Genes: cysC

9. Phosphoadenylyl-sulfate reductase (thioredoxin), EC 1.8.4.8
   3'-Phosphoadenylyl sulfate + Reduced thioredoxin -> 2 H+ + Adenosine 3',5'-bisphosphate + Sulfite + Oxidized thioredoxin  (cytosol)
   Genes: (cysH and trxC) or (cysH and trxA)

10. 3',5'-bisphosphate nucleotidase, EC 3.1.3.7, 3.1.3.97
   H2O + Adenosine 3',5'-bisphosphate -> AMP + Phosphate  (cytosol)
   Genes: cysQ

11. Sulfite reductase (NADPH2), EC 1.8.1.2
   5 H+ + 3 NADPH + Sulfite -> 3 H2O + Hydrogen sulfide + 3 NADP+  (cytosol)
   Genes: cysI and cysJ

12. Phosphoadenylyl-sulfate reductase (glutaredoxin), EC 1.8.4.8
   Glutaredoxin (reduced) + 3'-Phosphoadenylyl sulfate -> Glutaredoxin (oxidized) + 2 H+ + Adenosine 3',5'-bisphosphate + Sulfite  (cytosol)
   Genes: (cysH and grxA) or (cysH and grxB) or (cysH and grxD) or (cysH and grxC)

13. Serine O-acetyltransferase, EC 2.3.1.30
   Acetyl-CoA + L-Serine <-> O-Acetyl-L-serine + CoA  (cytosol)
   Genes: cysE

14. O-acetyl-L-serine sulfhydrylase, EC 2.5.1.47
   O-Acetyl-L-serine + Thiosulfate -> Acetate + S-Sulfo-L-cysteine  (cytosol)
   Genes: EcDH1_1240

15. S-sulfo-L-cysteine sulfite lyase
   2 Reduced glutathione + S-Sulfo-L-cysteine -> L-Cysteine + Oxidized glutathione + H+ + Sulfite  (cytosol)

Genes: cysC, pepD, pepN, pepA, pepB, cysQ, yedO, tnaA, metC, cysK, cysM, csdA, sseA, cysH, trxC, trxA, grxA, grxB, grxD, grxC, cysN, cysD, cysE, cysI, cysJ, EcDH1_1240